Signed pathway graph from NCI-PID. Organism: Homo sapiens.

FGFR-FGF2 complex activates or gives rise to (+) ERK1-2-active; uPA; PLAUR
FGFR-FGF2 complex activates transcription of (+) BGLAP; uPA
PLAUR promotes (+) cell migration (process)
FGFR/FGF/Syndecan-2 activates or gives rise to (+) STAT1; PLCG1; AP1
FGFR/FGF/Syndecan-2 activates transcription of (+) SPP1
PLCG1 activates or gives rise to (+) DAG
PI-4-5-P2 activates or gives rise to (+) PI-3-4-5-P3; IP3; DAG
IP3 activates or gives rise to (+) Ca2+
Ca2+ activates or gives rise to (+) CaMKIIA
CaMKIIA promotes (+) cytoskeleton organization (process)
CTNND1 activates or gives rise to (+) CDH1; FGFR1-FGF complex
E-cadherin inhibits (-) FGFR1-FGF complex; ERK1-2-active
FGFR1-FGF complex activates or gives rise to (+) CDH1
FGFR3-FGF complex/Pyk2 is a complex of SHP2, PTK2B, FGFR3-FGF complex
PYK2/SHP2 is a complex of SHP2, PTK2B, FGFR3-FGF complex
FGFR-FGF2 complex/N-cadherin is a complex of CDH2, FGFR-FGF2 complex
FGFR-FGF2 complex/N-cadherin activates transcription of (+) MMP9 107-707
FGFR-FGF2 complex/N-cadherin promotes (+) negative regulation of receptor internalization (process)
ERK1-2 activates or gives rise to (+) ERK1-2-active
ERK1-2-active activates or gives rise to (+) FGFR/FGF/Syndecan-2/FRS2; RPS6KA1; RUNX2
ERK1-2-active promotes (+) MAPKKK cascade (process)
RUNX2 activates transcription of (+) BGLAP
FGFR1/NCAM is a complex of ATP, FGFR1, NCAM1
FGFR2/NCAM is a complex of ATP, FGFR2, NCAM1
FGFR3c/FGF23/Klotho is a complex of KLB, FGFR3c/FGF23
FGFR4-FGF complex/NCAM is a complex of NCAM1, FGFR4-FGF complex
FGFR4/FGF19/Klotho is a complex of KLB, FGFR4/FGF19
FGFR/FGF/Syndecan-2/FRS2 is a complex of FGFR/FGF/Syndecan-2, FRS2
FGFR/FGF/Syndecan-2/FRS2 activates or gives rise to (+) FGFR/FGF/Syndecan-2/FRS2
SHP2/GAB/GRB2/FRS2/FGFR/FGF/Syndecan-2 is a complex of GAB1, GRB2, SHP2, FGFR/FGF/Syndecan-2/FRS2
SHP2/GAB/GRB2/FRS2/FGFR/FGF/Syndecan-2 activates or gives rise to (+) PI3K
PI3K activates or gives rise to (+) PI-3-4-5-P3
PI3K represses transcription of (-) uPA
uPA promotes (+) cell migration (process)
PI-3-4-5-P3 activates or gives rise to (+) AKT1
HGF/MET promotes (+) cell migration (process)
FGFR1-FGF complex/Sef is a complex of IL17RD, FGFR1-FGF complex
FGFR1-FGF complex/Sef suppresses (-) MAPKKK cascade (process)
FGFR1-FGF complex/NCAM isoforms is a complex of NCAM isoforms, FGFR1-FGF complex
FGFR2b/FGF1/PAK4/GRB2 is a complex of GRB2, PAK4, FGFR2b/FGF1
FGFR2b/FGF1/PAK4/GRB2 promotes (+) negative regulation of apoptosis (process)
PDPK1 activates or gives rise to (+) AKT1
FGFR/FGF/Syndecan-2/FRS2/Sprouty2 is a complex of SRC, SPRY2, FGFR/FGF/Syndecan-2/FRS2
FGFR/FGF/Syndecan-2/FRS2/Sprouty2/Cbl is a complex of CBL, FGFR/FGF/Syndecan-2/FRS2/Sprouty2
Grb2/SOS1/SHC/FRS2/FGFR/FGF is a complex of FGFR/FGF/Syndecan-2/FRS2/Sprouty2, SHC1, SOS1, GRB2, FGFR/FGF/Syndecan-2/FRS2
Grb2/SOS1/SHC/FRS2/FGFR/FGF promotes (+) MAPKKK cascade (process)
FGFR/FGF/Syndecan-2/FRS2/Cbl/GRB2/SOS1/SHC is a complex of CBL, Grb2/SOS1/SHC/FRS2/FGFR/FGF
FGFR/FGF/Syndecan-2/FRS2/Cbl/GRB2/SOS1/SHC promotes (+) degradation (process)
FGFR/FGF/Syndecan-2/FRS2/Sprouty2/Grb2 is a complex of FGFR/FGF/Syndecan-2/FRS2/Sprouty2, SHC1, SOS1, GRB2, FGFR/FGF/Syndecan-2/FRS2
STAT5B (dimer) is a complex of FGFR3-FGF complex/Pyk2, STAT5B
FGFR1-FGF complex/Src/Cortactin is a complex of senescence, Cortactin, SRC, FGFR1-FGF complex
FGFR1-FGF complex/Src/Cortactin promotes (+) cell migration (process)

Genes (36): AKT1, BGLAP, CBL, CDH1, CDH2, CTNND1, FGF1, FGF19, FGF23, FGFR1, FGFR2, FGFR4, FRS2, GAB1, GRB2, HGF, IL17RD, KLB, MET, MMP9, NCAM1, PAK4, PDPK1, PLAUR, PLCG1, PTK2B, PTPN11, RPS6KA1, RUNX2, SHC1, SOS1, SPP1, SPRY2, SRC, STAT1, STAT5B

Pathway: FGF signaling pathway